ModelSEED model template for human. Each reaction is followed by the functional roles that bring it into a model.

H2O [inside] + ATP [inside] + Galactose [outside] => ADP [inside] + Phosphate [inside] + H+ [inside] + Galactose [inside] (rxn05162; conditional)
  requires: Galactose/methyl galactoside ABC transport system, D-galactose-binding periplasmic protein MglB (TC 3.A.1.2.3) AND Galactose/methyl galactoside ABC transport system, ATP-binding protein MglA (EC 3.6.3.17) AND Galactose/methyl galactoside ABC transport system, permease protein MglC (TC 3.A.1.2.3)

Name of this pathway: Motility and Chemotaxis